Caption: Simplified mammalian target of rapamycin (mTOR) pathways highlighting protein synthesis initiation. The TSC responds to external growth signals to regulate the major mTORC1 growth pathway. Rapamycin binds to the immunophilin FKBP12, which then binds to mTORC1 to inhibit S6K/S6 ribosome synthesis and mRNA elongation but not 4E-BP/eIF4E mRNA translation initiation. In LAM cells, mutations in TSC genes result in de-repression of the GTPase Rheb and hyperactivation of mTOR in mTORC1. Ribosome biogenesis and function are regulated by the kinase S6K1 and its substrate S6, which are activated by the Raptor-guided, rapamycin-sensitive phosphorylation at S6K1Thr389, which in turn phosphorylates the ribosome protein S6240/244. Nonphosphorylated 4E-BP binds the oncogenic initiation factor eIF4E. Rapamycin-insensitive phosphorylation of 4E-BP1 by mTORC1 on Thr37/46 results in the release of eIF4E from 4E-BP1. eIF4E binds to the scaffold protein eIF4G and, along with eIF4A, forms the eIF4F translation initiation complex. eIF4E binds to 5′ methyl-7-G-capped (m7G) mRNAs and the helicase eIF4A unwinds the secondary mRNA structure. Highly eIF4E-dependent translation includes mRNAs for Myc, proliferative, anti-apoptotic and pro-angiogenic proteins. Rictor in mTORC2 prevents rapamycin inhibition of mTOR in this complex and mTOR in this complex phosphorylates many proteins in a rapamycin-insensitive fashion, including AKT Ser473, which is a biomarker of mTORC2 activity. White balls indicate rapamycin-insensitive phosphorylation sites; black balls represent rapamycin-sensitive phosphorylation sites. The blue helical and wavy line represents eIF4E-dependent mRNAs. 4E-BP: eukaryotic initiation factor 4E-binding protein; eIF4E: eukaryotic translation initiation factor 4E; FKBP: FK506-binding protein; GTP: guanosine diphosphate; LAM: lymphangioleiomyomatosis; mTORC: mammalian target of rapamycin complex; Raptor: regulatory-associated protein of mTOR; Rheb: Ras homologue enriched in brain; Rictor: rapamycin-insensitive companion of mammalian target of rapamycin; S6: ribosomal protein S6; S6K: ribosomal protein S6 kinase; TSC: tuberous sclerosis complex.
Paper: Lost in translation: a neglected mTOR target for lymphangioleiomyomatosis. Jilly F. Evans, et al. Eur Respir Rev. 2023 Sep 30;32(169):230100. PMC10523142, F1
Pathway figure: Lost in translation: a neglected mTOR target for lymphangioleiomyomatosis
